Possible Homo sapiens genes, matched automatically to the figure's text: TLR3, TAB2, TAB3, TRAF3, TRAF6, TANK, IRF3, TNF, IL6, IL18

Caption: Induction of TLR3-dependent cell signaling pathways in response to exposure to dsRNA. Binding of extracellular dsRNA or dsRNA absorbed during endocytosis or phagocytosis to TLR3 leads to receptor phosphorylation and binding to the adapter molecule TRIF, which serves as a platform for assembly of proteins involved in triggering signaling pathways leading to activation of IRF-3 (7) or NF-κB. In the case of the NF-κB signaling pathway, activated TRIF interacts with TRAF6, after oligomerization the latter acquires ubiquitin-E3-ligase activity, causing ubiquitination of both TRAF6 and RIP1 protein. The polyubiquitin sequence is recognized by the TAK1-binding proteins TAB2 and TAB3, which promote TAK1 kinase binding to the complex. RIP1 with attached ubiquitin molecules is recognized by NEMO, resulted in IKK complex binding to the TRIF–RIP1–TRAF6–TAB–TAK1 complex. TAK1 phosphorylates the IKKb subunit of the IKK complex, promoting its activation. Phosphorylated IkB binds to ubiquitin undergoes proteasomal degradation with release of NF-κB, which migrates into the nucleus, where it binds to the IFN-β promoter. For activation of the IRF-3 (7) pathway TRAF3 binds to TANK or NAP1 and SINTBAD peptides, which, in turn, interact with TBK-1 and/or IKKε; their activated forms are able to phosphorylate IRF-3. Activation of the factor IRF-7 occurs similarly. In the nucleus, activated IRFs bind in the region of the IFN-β promoter with NF-κB and ATF-2/c-jun, resulting in the involvement of cofactors and RNA polymerase II and initiation of transcription. Abbreviations: TRIF—Toll—interleukin (IL)-1-resistance (TIR) domain-containing adaptor inducing IFN-β ; IRF—interferon regulatory factor; NF-κB—nuclear factor κB (nuclear factor kappa-light-chain-enhancer of activated B cells); TRAF6—TNF receptor-associated factor 6; RIP1—receptor-interacting protein 1; NEMO—NF-κB essential modifier; IKK—inhibitor of nuclear factor κB kinase; TAK1—transforming growth factor β-activated kinase 1. Adapted from [].
Paper: Development of Drugs Based on High-Polymeric Double-Stranded RNA for Antiviral and Antitumor Therapy. E. D. Danilenko, et al. Biochem Mosc Suppl B Biomed Chem. 2019;13(4):308-323. PMC7104317, F1
Pathway figure: Development of Drugs Based on High-Polymeric Double-Stranded RNA for Antiviral and Antitumor Therapy
